Pathway figure: STING Signaling and Sterile Inflammation
Paper: STING Signaling and Sterile Inflammation. Isabelle Couillin, et al. Front Immunol. 2021;12:753789. PMC8517477, F1
Text mining of the figure suggests these Homo sapiens genes: CGAS, TBK1, IRF3, AN, FUSE

Caption: Self-DNA-mediated activation of the cGAS/STING pathway.
